calycosin-7-O-beta-D-glucoside
Rattus norvegicus, Comparative Toxicogenomics Database, MeSH C526426

Effects on cell and tissue processes:
- calycosin-7-O-beta-D-glucoside results in decreased beta-N-acetylhexosaminidase activity, in Granulocytes (PMID 34415362)
- calycosin-7-O-beta-D-glucoside results in increased negative regulation of calcium ion import, in Granulocytes (PMID 34415362)
